Left side:
- neoechinulin A: CHEBI:193004; formula C19H21N3O2, charge 0; SMILES C=CC(C)(C)c1[nH]c2ccccc2c1/C=C1/NC(=O)[C@H](C)NC1=O
- dimethylallyl diphosphate [prenyl diphosphate(3−)]: CHEBI:57623; formula C5H9O7P2, charge -3; SMILES CC(C)=CCOP(=O)([O-])OP(=O)([O-])[O-]
Right side:
- variecolorin G: CHEBI:193009; formula C24H29N3O2, charge 0; SMILES C=CC(C)(C)c1[nH]c2c(CC=C(C)C)cccc2c1/C=C1/NC(=O)[C@H](C)NC1=O
- diphosphate [diphosphate(3−)]: CHEBI:33019; formula HO7P2, charge -3; SMILES O=P([O-])([O-])OP(=O)([O-])O
Reaction SMILES (left to right): C=CC(C)(C)C1=C(/C=C2/NC(=O)[C@H](C)NC2=O)C2=CC=CC=C2N1.CC(C)=CCOP(=O)([O-])OP(=O)([O-])[O-]>>C=CC(C)(C)C1=C(/C=C2/NC(=O)[C@H](C)NC2=O)C2=CC=CC(CC=C(C)C)=C2N1.O=P([O-])([O-])OP(=O)([O-])O
Status: approved, chemically balanced.

Enzymes curated in Swiss-Prot (3 proteins, 3 organisms):
- Aspergillus ruber (Eurotium rubrum): echPT2, Echinulin prenyltransferase 2 (A0A2D1VNM2; physiological direction left-to-right; experimental; PMID:29072465, PMID:33381959)
- Aspergillus ruber (strain CBS 135680): echPT2, Echinulin prenyltransferase 2 (A0A017SPL2; physiological direction left-to-right; experimental; PMID:29072465, PMID:33381959)
- Aspergillus cristatus (Chinese Fuzhuan brick tea-fermentation fungus) (Eurotium cristatum): criF, Prenyltransferase criF (A0A1E3B0S1; physiological direction left-to-right; by similarity)

Literature: PMID:33381959

These participants make up RHEA:73791: neoechinulin A + dimethylallyl diphosphate = variecolorin G + diphosphate
